Cell type: Leaf epidermis, tissue not stated
Species: Oryza sativa
Database: GreenCells
Tissue: tissue not stated

Published markers (2):
- LOC_Os02g24080: -; PCMDB
- LOC_Os02g31140: -; PCMDB
